NCOR2: innate immunity interactions
Curated in InnateDB. Organism: Homo sapiens.

NCOR2 physically associates with IGHE promoter (physical association; IGHE DNA). chromatin immunoprecipitation assay, B cell, peripheral blood mononuclear cell, PMID 20926124
VDR physically associates with NCOR2 (physical association). two hybrid, epithelial cell, embryonic kidney cell line, PMID 9878542